MNXR153855: 2-Acetolactate methylmutase

Reaction: 2-Oxo-3-hydroxyisovalerate = (2S)-2-acetolactate
Not balanced or not checked.
Compounds:
- 2-Oxo-3-hydroxyisovalerate (MNXM1091741; biggM:33hmeoxobut)
- (2S)-2-acetolactate (MNXM1103847; chebi:58476), C5H7O4, charge -1, SMILES CC(=O)[C@](C)(O)C(=O)[O-]

The same reaction in each source database:
- BiGG 2ACLMM (2-Acetolactate methylmutase): 2-Oxo-3-hydroxyisovalerate = (S)-2-Acetolactate
